Pathway figure: Participation of HPV oncogenes at different levels of Wnt/Beta-catenin cell signaling regulation
Paper: Regulation of the Wnt/β-Catenin Signaling Pathway by Human Papillomavirus E6 and E7 Oncoproteins. Jesus Omar Muñoz Bello, et al. Viruses. 2015 Aug;7(8):4734-4755. PMC4576203, F2
Possible Homo sapiens genes, matched automatically to the figure's text: APC, CTNNB1, GSK3B, FOXM1, MZF1, SIAH1, NKX2-1
Possible Mus musculus genes, matched automatically to the figure's text: Apc, Ctnnb1, Gsk3b, Foxm1, Mzf1, Nkx2-1

Caption: Participation of HPV oncogenes at different levels of Wnt/β-catenin cell signaling regulation. (A) The binding of E6-Dvl can disrupt the β-catenin degradation complex, releasing β-catenin which then accumulates in the cytoplasm; (B) The E6/E6AP complex stabilizes β-catenin, avoiding its proteasomal degradation and promoting its nuclear translocation, which results in an increase in TCF transcriptional activity; (C) E6-induced p53 degradation inhibits Siah-1 expression, which reduces β-catenin degradation; (D) E6 induces FOXM1 expression via the MZF1/NKX2-1 axis, which promotes FOXM1/β-catenin nuclear translocation and TCF transcriptional activation; (E) E7 binds to PP2A in the structural and catalytic domain, which may avoid the GSK3β activation and consequently β-catenin is stabilized.
